ERBB Pathway
Multiple biomarker tissue arrays: A computational approach to identifying protein-protein interactions in the EGFR/ERK signalling pathway. V Medina Villaamil, et al. J Mol Signal. 2012;7:14-14. PMC3493339, F1

ERBB Pathway. The ERBB Signalling Pathway obtained from the Kyoto Encyclopedia of Genes and Genomes (KEGG).

Candidate Homo sapiens genes, from OCR of the figure and alias matching: EGF, CBL, AR, BTC, JUN, SHE, MTOR, BAD
Candidate Mus musculus genes, from OCR of the figure and alias matching: lg, Egf, Cbl, tp, Ar, Btc, Jun, She, Mtor, tor, Bad
